Events in order:
1. Molecular initiating event: Activation, PARP1 [molecular level]
2. Molecular initiating event: Increase, Reactive oxygen species [cellular level]
3. Key event: Releasing, Apoptosis-Inducing Factor (AIF) [molecular level]
4. Key event: Increase, DNA damage [molecular level]
5. Key event: Increase, Mitochondrial dysfunction [cellular level]
6. Adverse outcome: Apoptotic cell death [cellular level]

Causal links:
- Activation, PARP1 leads to Increase, Mitochondrial dysfunction (adjacent, evidence moderate, quantitative understanding moderate)

Name: Toxicological mechanisms of hepatocyte apoptosis through the PARP1 dependent cell death pathway
Adverse outcome pathway 423, AOP-Wiki. Short name: hepatocyte apoptosis

Abstract:
The changes of PARP1 activity were considered as the molecular initial event. The activated PARP1 affected the downstream key events, such as the damage of mitochondrial structure and function, apoptotic factors AIF release and ROS production and DNA damage. These key events finally induced cell death through PARP1 dependent pathway. Mitochondrial PARP1 was a vital target to illuminate the early mechanism of apoptosis induced by typical organophosphate ester.

Background:
Triphenyl phosphate (TPP), as a typical aryl organophosphate ester, has drew much attention to its adverse effects (Du et al., 2016; Mendelsohn et al., 2016; Su et al., 2014; Zhang et al., 2016). It was also considered as a mitochondrial toxicant that could alter mitochondrial function and disorder mitochondria metabolism to exert severe cytotoxicity (Bowen et al., 2020). Further research is necessary to explore how TPP affects mitochondrial PARP1 activation in the early stage to cause cell death pathway.

Development strategy:
In this study, the cell viability assay aimed to determine the effective dose of TPP on L02 cells. Docking analysis was performed to explore the structural characteristics and interaction between TPP and PARP1. The activity of PARP1 enzyme in mitochondria was determined to confirm the effects of TPP on PARP1. In addition, mitochondrial membrane potential (MMP), apoptotic induction factor (AIF) and reactive oxygen species (ROS) production, DNA damage, cell apoptosis, and PJ34 hydrochloride (PARP1 inhibitor) assay were conducted to further reveal the underlying toxicological effect.